Pathway figure: Bioproduction of propionic acid using levulinic acid by engineered Pseudomonas putida
Paper: Bioproduction of propionic acid using levulinic acid by engineered Pseudomonas putida . Rameshwar Tiwari, et al. Front Bioeng Biotechnol. 2022;10:939248. PMC9399607, F3

Caption: Metabolic pathway involved in PA production from LA in P. putida. The yciA (encoding thioesterase from H. influenzae) and ygfH (encoding propionyl-CoA: succinate CoA transferase from E. coli) were overexpressed, and the prpC and prpE genes encoding methylcitrate synthase and propionyl-CoA synthase, respectively, were deleted. MC cycle, methylcitrate cycle; TCA cycle, tricarboxylic acid cycle; lvaABCDE, lva operon of P. putida involved in LA degradation.
